Molybdopterin biosynthesis in Actinobacillus pleuropneumoniae serotype 3 (strain JL03)

Class: Cofactor biosynthesis

Member: GTP 3',8-cyclase, gene moaA (APJL_0688), UniProt B0BNX2, EC 4.1.99.22
  GTP + AH2 + S-adenosyl-L-methionine = (8S)-3',8-cyclo-7,8-dihydroguanosine 5'-triphosphate + 5'-deoxyadenosine + L-methionine + A + H(+) [RHEA:49576]
  Cofactors: [4Fe-4S] cluster
  Function: Catalyzes the cyclization of GTP to (8S)-3',8-cyclo-7,8-dihydroguanosine 5'-triphosphate.
  Evidence for the pathway: by sequence model
Member: Cyclic pyranopterin monophosphate synthase, gene moaC (APJL_0689), UniProt B0BNX3, EC 4.6.1.17
  (8S)-3',8-cyclo-7,8-dihydroguanosine 5'-triphosphate = cyclic pyranopterin phosphate + diphosphate [RHEA:49580]
  Evidence for the pathway: by sequence model
